MNXR113385: reaction in the MetaNetX namespace

Reaction: alpha,alpha-trehalose (MNXM1364185) = Starch (MNXM725902)
Not balanced or not checked.
Compounds:
- alpha,alpha-trehalose (MNXM1364185; chebi:16551), C12H22O11, charge 0, SMILES OC[C@H]1O[C@H](O[C@H]2O[C@H](CO)[C@@H](O)[C@H](O)[C@H]2O)[C@H](O)[C@@H](O)[C@@H]1O
- Starch (MNXM725902; keggC:C00369), C12H20O10*2, charge 0, SMILES [*]O[C@H]1O[C@H](CO)[C@@H](O[C@H]2O[C@H](CO)[C@@H]([*])[C@H](O)[C@H]2O)[C@H](O)[C@H]1O

The same reaction in each source database:
- KEGG R09995: Starch <=> alpha,alpha-Trehalose
